EC 1.1.1.146: 11beta-hydroxysteroid dehydrogenase (BRENDA) (part 4 of 15)

Latif, S.A.; Pardo, H.A.; Hardy, M.P.; Morris, D.J. Endogenous selective inhibitors of 11beta-hydroxysteroid dehydrogenase isoforms 1 and 2 of adrenal origin (2005), Mol. Cell. Endocrinol., 243, 43-50.
Organisms: Homo sapiens, Ovis aries
Natural substrates and products: 1,2-dehydrocortisol + NADP+ <=> 1,2-dehydrocortisone + NADPH [Homo sapiens]
Inhibitors (-): (11beta)-11-hydroxyallopregnanolone [Homo sapiens]; (11beta)-11-hydroxyprogesterone [Homo sapiens]; (3alpha,5alpha)-3,11,21-trihydroxypregn-11-en-20-one [Homo sapiens]; 11-dehydrocortisterone [Ovis aries]; 11-oxo-3alpha,5alpha-tetrahydrotestosterone [Homo sapiens]; 11-oxo-3beta,5alpha-tetrathydrotestosterone [Ovis aries]; 11-oxo-allopregnanolone [Homo sapiens, Ovis aries]; 11-oxo-androstenedione [Homo sapiens]; 11-oxo-progesterone [Homo sapiens, Ovis aries]; 11-oxo-testosterone [Homo sapiens, Ovis aries]; 11beta-hydroxy-allopregnanolone [Ovis aries]; 11beta-hydroxy-androstanediol [Homo sapiens]; 11beta-hydroxy-testosterone [Homo sapiens]; 11beta-hydroxyandrostanediol [Ovis aries]; 11beta-hydroxyandrostenedione [Ovis aries]; 11beta-hydroxyprogesterone [Ovis aries]; 11beta-hydroxytestosterone [Ovis aries]; 3alpha,5alpha-tetrahydro-dehydrocortisterone [Ovis aries]; 3alpha,5alpha-tetrahydroaldosterone [Ovis aries]; 3alpha,5alpha-tetrahydrocorticosterone [Homo sapiens, Ovis aries]; 3alpha,5alpha-tetrahydrocortisol [Ovis aries]; 5alpha-dihydrocorticosterone [Homo sapiens, Ovis aries]; steroid hormones, adrenocorticosteroid derivatives, progesteron and androgen steroid hormones, with 5alpha-ring A reduced-configuration selectively inhibit isozyme 11beta-HSD2, while 5beta-derivatives are inactive [Ovis aries]
IC50: 0.00005 mM for 11beta-hydroxyprogesterone (pH 8.4, 37°C) [Ovis aries]; 0.00012 mM for 11beta-hydroxy-allopregnanolone (pH 8.4, 37°C) [Ovis aries]; 0.00015 mM for 5alpha-dihydrocorticosterone (pH 8.4, 37°C) [Ovis aries]; 0.00026 mM for 3alpha,5alpha-tetrahydrocorticosterone (pH 8.4, 37°C) [Ovis aries]; 0.00035 mM for 11beta-hydroxytestosterone (pH 8.4, 37°C) [Ovis aries]; 0.0004 mM for 11-oxo-progesterone (pH 8.4, 37°C) [Ovis aries]; 0.00047 mM for 11-dehydrocortisterone (pH 8.4, 37°C) [Ovis aries]; 0.0005 mM for 3alpha,5alpha-tetrahydroaldosterone (pH 8.4, 37°C) [Ovis aries]; 0.00065 mM for 11-oxo-3alpha,5alpha-tetrahydrotestosterone (reductase reaction, pH 8.4, 37°C) [Homo sapiens]; 0.0007 mM for (3alpha,5alpha)-3,11,21-trihydroxypregn-11-en-20-one (reductase reaction, pH 8.4, 37°C) [Homo sapiens]; 0.0008 mM for 3alpha,5alpha-tetrahydro-dehydrocortisterone (pH 8.4, 37°C) [Ovis aries]; 0.0008 mM for 11-oxo-allopregnanolone (reductase reaction, pH 8.4, 37°C) [Homo sapiens]; 0.0013 mM for 3alpha,5alpha-tetrahydrocorticosterone (dehydrogenase reaction, pH 8.4, 37°C) [Homo sapiens]; 0.00135 mM for 11-oxo-testosterone (pH 8.4, 37°C) [Ovis aries]; 0.0015 mM for 11-oxo-allopregnanolone (pH 8.4, 37°C) [Ovis aries]; 0.0021 mM for 5alpha-dihydrocorticosterone (dehydrogenase reaction, pH 8.4, 37°C) [Homo sapiens]; 0.003 mM for (11beta)-11-hydroxyallopregnanolone (dehydrogenase reaction, pH 8.4, 37°C) [Homo sapiens]; 0.0045 mM for 11beta-hydroxyandrostanediol (pH 8.4, 37°C) [Ovis aries]; 0.005 mM for 11beta-hydroxy-androstanediol (dehydrogenase reaction, dehydrogenase reaction, pH 8.4, 37°C) [Homo sapiens]; 0.0056 mM for (11beta)-11-hydroxyprogesterone (dehydrogenase reaction, pH 8.4, 37°C) [Homo sapiens]; 0.0063 mM for 5alpha-dihydrocorticosterone (reductase reaction, pH 8.4, 37°C) [Homo sapiens]; 0.0078 mM for 11beta-hydroxyandrostenedione (pH 8.4, 37°C) [Ovis aries]; 0.008 mM for 3alpha,5alpha-tetrahydrocortisol (pH 8.4, 37°C) [Ovis aries]; 0.008 mM for 11-oxo-3beta,5alpha-tetrathydrotestosterone (pH 8.4, 37°C) [Ovis aries]; 0.008 mM for (3alpha,5alpha)-3,11,21-trihydroxypregn-11-en-20-one (dehydrogenase reaction, pH 8.4, 37°C) [Homo sapiens]; 0.009 mM for 11beta-hydroxy-testosterone (dehydrogenase reaction, pH 8.4, 37°C) [Homo sapiens]; 0.0095 mM for 11-oxo-progesterone (pH 8.4, 37°C) [Homo sapiens]; 0.0115 mM for 11beta-hydroxy-androstanediol (reductase reaction, pH 8.4, 37°C) [Homo sapiens]; 0.018 mM for 11-oxo-testosterone (reductase reaction, pH 8.4, 37°C) [Homo sapiens]; 0.021 mM for 11-oxo-androstenedione (reductase reaction, pH 8.4, 37°C) [Homo sapiens]; 0.05 mM for 11-oxo-3alpha,5alpha-tetrahydrotestosterone (dehydrogenase reaction, pH 8.4, 37°C) [Homo sapiens]; 0.05 mM for 3alpha,5alpha-tetrahydrocorticosterone (reductase reaction, pH 8.4, 37°C) [Homo sapiens]
Source tissue: adrenal gland [Ovis aries]; kidney [Ovis aries]; Leydig cell [Homo sapiens]
pH optimum: 8.4 (assay at) [Homo sapiens, Ovis aries]
Temperature optimum: 37 °C (assay at) [Homo sapiens, Ovis aries]
Names used: 11beta-HSD1 [Homo sapiens, Ovis aries]; 11beta-hydroxysteroid dehydrogenase isoforms 1 [Homo sapiens, Ovis aries]

Odermatt, A.; Atanasov, A.G.; Balazs, Z.; Schweizer, R.A.; Nashev, L.G.; Schuster, D.; Langer, T. Why is 11beta-hydroxysteroid dehydrogenase type 1 facing the endoplasmic reticulum lumen? Physiological relevance of the membrane topology of 11beta-HSD1 (2006), Mol. Cell. Endocrinol., 248, 15-23.
Organisms: Homo sapiens
Protein: HSD11B1 (P28845) (isozyme 11beta-HSD1)
Natural substrates and products: cortisone + NADPH + H+ -> cortisol + NADP+ (isozyme 11beta-HSD1); isozyme 11beta-HSD1 is essential for local activation of glucocorticoid receptors, compartimentalization is important for its regulation by hexose-6-phosphate dehydrogenase, metabolic regulation, overview
Substrates and products: 7-oxocholesterol + NADPH + H+ -> 7beta-hydroxycholesterol + NADP+ (isozyme 11beta-HSD1, stereospecific reaction)
Cofactors: NADPH
Localisation: endoplasmic reticulum membrane (luminal orientation, physiological relevance of the membrane topology of 11beta-HSD1)
Variants: a cytoplasmic localized mutant of isozyme 11beta-HSD1 catalyzes the oxoreduction of cortisone, but not of 7-oxocholesterol
Names used: 11beta-HSD1; 11beta-hydroxysteroid dehydrogenase type 1

Su, X.; Vicker, N.; Ganeshapillai, D.; Smith, A.; Purohit, A.; Reed, M.J.; Potter, B.V. Benzothiazole derivatives as novel inhibitors of human 11beta-hydroxysteroid dehydrogenase type 1 (2006), Mol. Cell. Endocrinol., 248, 214-217.
Organisms: Homo sapiens
Protein: isozyme 11beta-HSD1
Inhibitors (-): benzothiazole derivatives (specific inhibition of isozyme 11beta-HSD1, inhibitory potency and IC50 values, overview, structure-activity relationship, introduction of a chlor atom at position 4 greatly enhances the inhibitory activity, inhibitory mechanism and enzyme/cofactor interaction analysis from molecular docking studies)
Localisation: microsome
Source tissue: liver
Application: drug development (isozyme 11beta-HSD1 is a target in treatment of metabolic diseases such as diabetes mellitus type 2 or obesity); pharmacology (isozyme 11beta-HSD1 is a target in treatment of metabolic diseases such as diabetes mellitus type 2 or obesity)
Names used: 11beta-HSD1; 11beta-hydroxysteroid dehydrogenase type 1

Czegle, I.; Piccirella, S.; Senesi, S.; Csala, M.; Mandl, J.; Banhegyi, G.; Fulceri, R.; Benedetti, A. Cooperativity between 11beta-hydroxysteroid dehydrogenase type 1 and hexose-6-phosphate dehydrogenase is based on a common pyridine nucleotide pool in the lumen of the endoplasmic reticulum (2006), Mol. Cell. Endocrinol., 248, 24-25.
Organisms: Rattus norvegicus
Natural substrates and products: cortisone + NADPH + H+ <=> cortisol + NADP+ (isozyme 11beta-HSD1 might play an important role in the metabolic syndrome); isozyme 11beta-HSD1 and hexose-6-phosphate dehydrogenase are co-localized in the hepatic endoplasmic reticulum and act in close cooperation in generation of cofactors for each other, functional coupling, overview
Substrates and products: cortisone + NADPH + H+ <=> cortisol + NADP+ (isozyme 11beta-HSD1)
Cofactors: NADP+; NADPH
Localisation: endoplasmic reticulum (lumen); microsome
Source tissue: liver
Names used: 11beta-hydroxysteroid dehydrogenase type 1; 11betaHSD1

Hult, M.; Shafqat, N.; Elleby, B.; Mitschke, D.; Svensson, S.; Forsgren, M.; Barf, T.; Vallgarda, J.; Abrahmsen, L.; Oppermann, U. Active site variability of type 1 11beta-hydroxysteroid dehydrogenase revealed by selective inhibitors and cross-species comparisons (2006), Mol. Cell. Endocrinol., 248, 26-33.
Organisms: Cavia porcellus, Mus musculus, Rattus norvegicus, Homo sapiens
Protein: isozyme 11beta-HSD1 [Cavia porcellus, Mus musculus, Rattus norvegicus]; HSD11B1 (P28845) (isozyme 11beta-HSD1) [Homo sapiens]
Reaction and mechanism: an 11beta-hydroxysteroid + NADP+ = an 11-oxosteroid + NADPH + H+ (active site variability of isozyme 11beta-HSD1, structure-activity analysis, catalytic mechanism) [Cavia porcellus, Mus musculus, Rattus norvegicus, Homo sapiens]
Natural substrates and products: cortisone + NADPH + H+ -> cortisol + NADP+ (isozyme 11beta-HSD1) [Homo sapiens]; the enzyme activates pro-glucocorticoid hormones in a tissue-specific manner [Cavia porcellus, Mus musculus, Rattus norvegicus, Homo sapiens]
Cofactors: NADPH [Cavia porcellus, Mus musculus, Rattus norvegicus, Homo sapiens]
Inhibitors (-): arylsulfoamidothiazole [Cavia porcellus, Homo sapiens, Rattus norvegicus]; arylsulfoamidothiazoles (weak or not binding inhibitors, inhibition mode and profiles) [Cavia porcellus]; arylsulfoamidothiazoles (specific, tight-binding inhibitors, inhibition mode and profiles) [Homo sapiens]; arylsulfoamidothiazoles (intermediate binding inhibitors, inhibition mode and profiles) [Mus musculus]; arylsulfoamidothiazoles (weak or not binding binding inhibitors, inhibition mode and profiles) [Rattus norvegicus]; BVT-2733 (mixed-type inhibition pattern) [Mus musculus]; BVT-528 (competitive, tight-binding inhibition pattern) [Homo sapiens]; carbenoxolone (unspecific inhibitor) [Cavia porcellus, Homo sapiens, Mus musculus, Rattus norvegicus]; structure-activity analysis for inhibitor design [Cavia porcellus, Homo sapiens, Mus musculus, Rattus norvegicus]
Ki: 0.00005 mM for arylsulfoamidothiazole [Homo sapiens]; 0.003 mM for arylsulfoamidothiazole (above) [Cavia porcellus, Rattus norvegicus]
Localisation: endoplasmic reticulum membrane (isozyme 11beta-HSD1 is anchored through an N-terminal transmembrane domain) [Cavia porcellus, Mus musculus, Rattus norvegicus, Homo sapiens]
Subunits: comparison of primary structures, three-dimensional structure around the substrate binding site, and active site amino acid sequences of several mammalia [Cavia porcellus, Mus musculus, Rattus norvegicus, Homo sapiens]
Names used: 11beta-HSD1 [Cavia porcellus, Mus musculus, Rattus norvegicus, Homo sapiens]; the enzyme belongs to the short-chain dehydrogenase/reductase superfamily [Cavia porcellus, Mus musculus, Rattus norvegicus, Homo sapiens]; type 1 11beta-hydroxysteroid dehydrogenase [Cavia porcellus, Mus musculus, Rattus norvegicus, Homo sapiens]

Maser, E.; Wsol, V.; Martin, H.J. 11beta-Hydroxysteroid dehydrogenase type 1: purification from human liver and characterization as carbonyl reductase of xenobiotics (2006), Mol. Cell. Endocrinol., 248, 34-37.
Organisms: Homo sapiens
Natural substrates and products: 4-methylnitrosamino-1-(3-pyridyl)-1-butanone + NADPH <=> 4-methylnitrosamino-1-(3-pyridyl)-1-butanol + NADP+ (i.e. NNK, genotoxic compound from tobacco smoke, isozyme 11beta-HSD1, carbonyl reductase activity, EC 1.1.1.184); cortisone + NADPH + H+ <=> cortisol + NADP+ (isozyme 11beta-HSD1, 11beta-hydroxysteroid dehydrogenase activity, EC 1.1.1.146); dehydrocorticosterone + NADPH <=> corticosterone + NADP+ (isozyme 11beta-HSD1, 11beta-hydroxysteroid dehydrogenase activity, EC 1.1.1.146); the enzyme interconvertes 11-oxo-glucocorticoids to their 11-hydroxy metabolites, reaction of EC 1.1.1.146, but is also active as carbonyl reductase, EC 1.1.1.184, in detoxification of xenobiotic carbonyl compounds reducing them to alcohols that are easier to conjugate and eliminate; oracin + NADPH + H+ <=> dihydrooracin + NADP+ (a cytostatic drug, isozyme 11beta-HSD1, carbonyl reductase activity, EC 1.1.1.184, stereochemical ratio of 3:1 for R:S enantiomers of the pro-chiral carbonyl centre of oracin, inactivation of the anti-cancer drug)
Substrates and products: the enzyme shows pluripotent substrate specificity being active as 11beta-hydroxysteroid dehydrogenase, EC 1.1.1.146, and carbonyl reductase, EC 1.1.1.184
Cofactors: NADP+; NADPH
Inhibitors (-): glycyrrhetinic acid (inhibits both 11beta-hydroxysteroid dehydrogenase and carbonyl reductase activities of the enzyme potently)
KM: the glucocorticoid and xenobiotic reductase activities show cooperative kinetics
Localisation: endoplasmic reticulum membrane; microsome
Source tissue: liver; lung
Subunits: dimer (2 * 34000, SDS-PAGE)
Molecular weight: 34000 Da (2 * 34000, SDS-PAGE); 67400 Da (gel filtration)
Purification: native enzyme from liver microsomes to homogeneity
Names used: 11beta-HSD1; 11beta-hydroxysteroid dehydrogenase type 1; cf. EC 1.1.1.184

Arai, N.; Masuzaki, H.; Tanaka, T.; Ishii, T.; Yasue, S.; Kobayashi, N.; Tomita, T.; Noguchi, M.; Kusakabe, T.; Fujikura, J.; Ebihara, K.; Hirata, M.; Hosoda, K.; Hayashi, T.; Sawai, H.; Minokoshi, Y.; Nakao, K. Ceramide and adenosine 5-monophosphate-activated protein kinase are two novel regulators of 11beta-hydroxysteroid dehydrogenase type 1 expression and activity in cultured preadipocytes (2007), Endocrinology, 148, 5268-5277.
Organisms: Mus musculus
Activators (+): 5-aminoimidazole-4-carboxamide ribonucleoside (treatment augments the induction of enzyme expression and activity by C2 ceramide); bacterial sphingomyelinase; C2 ceramide (treatment of 3T3-L1 preadipocytes robustly induces the expression of isoform 11beta-HSD1 via induction of CCAAT/enhancer-binding protein beta and its binding to the 11beta-HSD1 promoter); sphingosine 1-phosphate
Source tissue: 3T3-L1 cell

De Sousa Peixoto, R.A.; Turban, S.; Battle, J.H.; Chapman, K.E.; Seckl, J.R.; Morton, N.M. Preadipocyte 11beta-hydroxysteroid dehydrogenase type 1 is a keto-reductase and contributes to diet-induced visceral obesity in vivo (2008), Endocrinology, 149, 1861-1868.
Organisms: Mus musculus
Source tissue: adipose tissue (isoform 11beta-HSD1 is highly expressed in freshly isolated omental adipose stromal vascular cells, predominantly in preadipocytes. The enzxyme acts as an 11beta-reduxtase, reactivating glucocorticoids. Glucocorticoid reactivation is higher in intact mesenteric cells than in thigh and axillary depots); preadipocyte (isoform 11beta-HSD1 is highly expressed in freshly isolated omental adipose stromal vascular cells, predominantly in preadipocytes); vascular cell
Application: medicine (high-fat diet-induced obesity is accompanied by increased visceral fat preadipocyte differentiation in wild-type but not 11beta-HSD1 -/- mice)

Gomez-Sanchez, E.P.; Romero, D.G.; de Rodriguez, A.F.; Warden, M.P.; Krozowski, Z.; Gomez-Sanchez, C.E. Hexose-6-phosphate dehydrogenase and 11beta-hydroxysteroid dehydrogenase-1 tissue distribution in the rat (2008), Endocrinology, 149, 525-533.
Organisms: Rattus norvegicus
Protein: isoform 11beta-HSD1
Source tissue: heart (coexpression of 121beta-HSD1 with hexose-6-phosphate dehydrogenase); kidney (kidney medullary interstitial cells, 11beta-HSD1 is expressed without significant expression of hexose-6-phosphate dehydrogenase); liver (coexpression of 121beta-HSD1 with hexose-6-phosphate dehydrogenase)

Balazs, Z.; Schweizer, R.A.; Frey, F.J.; Rohner-Jeanrenaud, F.; Odermatt, A. DHEA induces 11 -HSD2 by acting on CCAAT/enhancer-binding proteins (2008), J. Am. Soc. Nephrol., 19, 92-101.
Organisms: Rattus norvegicus
Inhibitors (-): (3beta)-3-hydroxyandrost-5-en-17-one (treatment of rats induces a shift from isoform 11beta-HSD1 to 11beta-HSD2 expression, increasing conversion from active to inactive glucocorticoids. Dehydroepiandrosterone likely modulates the transcription of 11beta-HSD2 in a phosphatidylinositol-3 kinase/Akt-dependent manner by increasing CCAAT/enhancer-binding protein beta mRNA and protein expression)
Source tissue: RCCD-2 cell (renal cortical collecting duct cell line)
Application: medicine (treatment of rats with dehydroepiandrosterone induces a shift from isoform 11beta-HSD1 to 11beta-HSD2 expression, increasing conversion from active to inactive glucocorticoids)

Ito-Kobayashi, M.; Aoyagi, A.; Tanaka, I.; Muramatsu, Y.; Umetani, M.; Takatsu, T. Sterenin A, B, C and D, novel 11beta-hydroxysteroid dehydrogenase type 1 inhibitors from Stereum sp. SANK 21205 (2008), J. Antibiot., 61, 128-135.
Organisms: Homo sapiens
Inhibitors (-): sterenin A (isoindoline alkaloid inhibitor isolated from Stereum sp. SANK 21205); sterenin B (isoindoline alkaloid inhibitor isolated from Stereum sp. SANK 21205); sterenin C (isoindoline alkaloid inhibitor isolated from Stereum sp. SANK 21205); sterenin D (isoindoline alkaloid inhibitor isolated from Stereum sp. SANK 21205)
IC50: 0.00023 mM for sterenin A (value above, pH not specified in the publication, 26°C); 0.00024 mM for sterenin C (value above, pH not specified in the publication, 26°C); 0.0026 mM for sterenin D (value above, pH not specified in the publication, 26°C); 0.0066 mM for sterenin B (value above, pH not specified in the publication, 26°C)
Temperature optimum: 26 °C (assay at)
Cloning: isoform 11beta-HSD1, expression in HEK-293 cell

Jang, C.; Obeyesekere, V.R.; Dilley, R.J.; Krozowski, Z.; Inder, W.J.; Alford, F.P. Altered activity of 11beta-hydroxysteroid dehydrogenase types 1 and 2 in skeletal muscle confers metabolic protection in subjects with type 2 diabetes (2007), J. Clin. Endocrinol. Metab., 92, 3314-3320.
Organisms: Homo sapiens
Activators (+): dexamethasone (after application of dexamethasone, 11beta-HSD1 mRNA increases in muscle of both diabetic and control subjects, whereas 11beta-HSD2 mRNA decreases. 11beta-HSD1 activity increases in diabetic subjects, but not in controls, whereas 11beta-HSD2 activity does not change in either group)
Source tissue: skeletal muscle (at baseline, mRNA levels are similar in diabetic and control sugjects for 11beta-HSD1, 11beta-HSD2, and hexose-6-phosphate dehydrogenase. 11beta-HSD1 activity is reduced in diabetic subjects, while 11beta-HSD2 activity is increased. After application of dexamethasone, 11beta-HSD1 mRNA increases in both groups, whereas 11beta-HSD2 mRNA decreases. 11beta-HSD1 activity increases in diabetic subjects, but not in controls, whereas 11beta-HSD2 activity does not change in either group; mRNA levels are similar in diabetic and control subjects for 11beta-hydroxysteroid dehydrogenase 1 and 11beta-hydroxysteroid dehydrogenase 2. 11beta-Hydroxysteroid dehydrogenase 2-activity is higher in diabetic patients. After treatment with dexamethasone, 11beta-hydroxysteroid dehydrogenase 1-mRNA increases in both groups, whereas 11beta-hydroxysteroid dehydrogenase 2-mRNA decreases. 11beta-Hydroxysteroid dehydrogenase 1-activity increases in diabetic patients, but not in control, whereas 11beta-hydroxysteroid dehydrogenase 2-activity does not change in either group)
Application: medicine (at baseline, mRNA levels are similar in skeletal muscle of diabetic and control sugjects for 11beta-HSD1, 11beta-HSD2, and hexose-6-phosphate dehydrogenase. 11beta-HSD1 activity is reduced in diabetic subjects, while 11beta-HSD2 activity is increased. After application of dexamethasone, 11beta-HSD1 mRNA increases in both groups, whereas 11beta-HSD2 mRNA decreases. 11beta-HSD1 activity increases in diabetic subjects, but not in controls, whereas 11beta-HSD2 activity does not change in either group; mRNA levels are similar in diabetic and control subjects for 11beta-hydroxysteroid dehydrogenase 1 and 11beta-hydroxysteroid dehydrogenase 2. 11beta-Hydroxysteroid dehydrogenase 2-activity is higher in diabetic patients. After treatment with dexamethasone, 11beta-hydroxysteroid dehydrogenase 1-mRNA increases in both groups, whereas 11beta-hydroxysteroid dehydrogenase 2-mRNA decreases. 11beta-Hydroxysteroid dehydrogenase 1-activity increases in diabetic patients, but not in control, whereas 11beta-hydroxysteroid dehydrogenase 2-activity does not change in either group)
Names used: 11beta-HSD1 (cf. EC 1.1.1.B40, 11beta-HSD2)

Sloboda, D.M.; Moss, T.J.; Li, S.; Matthews, S.G.; Challis, J.R.; Newnham, J.P. Expression of glucocorticoid receptor, mineralocorticoid receptor, and 11beta-hydroxysteroid dehydrogenase 1 and 2 in the fetal and postnatal ovine hippocampus: ontogeny and effects of prenatal glucocorticoid exposure (2008), J. Endocrinol., 197, 213-220.
Organisms: Ovis aries
Source tissue: hippocampus (of animals that received betamethasone as a fetus, or whose mothers received betamethasone during pregnancy. Adult animals demonstrate increased mineralocorticoid and 11beta-HSD2 mRNA levels)
Application: medicine (exposure of fetus to high levels of synthetic glucocorticoid may have long-lasting effects on the hippocampal expression of hypothalamic-pituitary-adrenal-related genes into adulthood)
Names used: 11beta-HSD1; 11beta-hydroxysteroid dehydrogenase 1

Perrone, C.E.; Mattocks, D.A.; Hristopoulos, G.; Plummer, J.D.; Krajcik, R.A.; Orentreich, N. Methionine restriction effects on 11 -HSD1 activity and lipogenic/lipolytic balance in F344 rat adipose tissue (2008), J. Lipid Res., 49, 12-23.
Organisms: Rattus norvegicus
Protein: Fischer 344 rat
Source tissue: adipocyte (methionine restriction induces isoform 11beta-HSD1 activity in all types of adipose tissue examined, correlating with increased tissue corticosterone. Inverse relationship between 11beta-HSD1 activity and adipocyte size is observed. Methionine restriction additionally increases adipose triglyceride lipase and acetyl-coenzyme A carboxylase protein levels)
Application: medicine (methionine restriction disrupts the lipogenic/lipolytic balance, contributing importantly to adiposity resistance in Fischer 344 rats)

Sinclair, A.J.; Onyimba, C.U.; Khosla, P.; Vijapurapu, N.; Tomlinson, J.W.; Burdon, M.A.; Stewart, P.M.; Murray, P.I.; Walker, E.A.; Rauz, S. Corticosteroids, 11beta-hydroxysteroid dehydrogenase isozymes and the rabbit choroid plexus (2007), J. Neuroendocrinol., 19, 614-620.
Organisms: Oryctolagus cuniculus
Natural substrates and products: isoform 11beta-HSD1 is involved in mediation of cortisol bioavailability in the choroid plexus
Source tissue: brain; choroid plexus (expression of levels of isoform 11beta-HSD1, glucocorticoid receptor alpha and serum and glucocorticoid-regulated kinase 1 mRNA comparable to that expressed in occular ciliary body); ciliary body (expression of levels of isoform 11beta-HSD1, glucocorticoid receptor alpha and serum and glucocorticoid-regulated kinase 1 mRNA comparable to that expressed in choroid plexus); epithelial cell (of secretory choroid plexus, predominant expression of isoform 11beta-HSD1)

Gong, R.; Morris, D.J.; Brem, A.S. Human renal 11beta-hydroxysteroid dehydrogenase 1 functions and co-localizes with COX-2 (2008), Life Sci., 82, 631-637.
Organisms: Homo sapiens
Substrates and products: cortisol + NAD+ -> cortisone + NADH (isoform 11beta-HSD2); cortisol + NADP+ -> cortisone + NADPH; cortisol + NADP+ -> cortisone + NADPH (isoform 11beta-HSD1)
Cofactors: NADP+
KM: 0.0000102 mM for NAD+ (isoform 11beta-HSD2, kidney homogenate); 0.00042 mM for NADP+ (isoform 11beta-HSD1, kidney homogenate); 0.00042 mM for NADP+ (kidney homogenate, pH and temperature not specified in the publication)
Source tissue: kidney (similar amounts of protein for both isoform 11beta-HSD1 and 11beta-HSD2. 11beta-HSD1 functions as a dehydrogenase with no significant reverse reductase activity and colocalizes with cyclooxygenase COX-2 in proximal tubule cells. No colocalization of COX-2 with isoform 11beta-HSD2 in cortical collecting duct)
Names used: 11beta-HSD1; 11beta-hydroxysteroid dehydrogenase 1

Sun, L.; Stenken, J.A.; Yang, A.Y.; Zhao, J.J.; Musson, D.G. An in vitro microdialysis methodology to study 11beta-hydroxysteroid dehydrogenase type 1 enzyme activity in liver microsomes (2007), Anal. Biochem., 370, 26-37.
Organisms: Canis lupus, Homo sapiens
Substrates and products: cortisone + NADPH + H+ -> cortisol + NADP+ [Homo sapiens, Canis lupus]
Cofactors: NADP+ [Homo sapiens, Canis lupus]; NADPH [Homo sapiens, Canis lupus]
Localisation: microsome [Homo sapiens, Canis lupus]
Source tissue: liver (species-specific reaction profiles of 11beta-hydroxysteroid dehydrogenase, with a five times higher conversion rate in dog than in human and monkey liver microsome) [Homo sapiens, Canis lupus]
Application: analysis (use of microdialysis sampling coupled with liquid chromatography/electrospray ionization mass spectrometry to study 11beta-hydroxysteroid dehydrogenase type 1 catalyzed conversion of stable-isotope-labeled cortisone to cortisol in liver microsome. Results show species-specific reaction profiles, with a five times higher coversion rate in dog than in human and monkey liver microsome) [Homo sapiens, Canis lupus]

Bhat, B.G.; Younis, H.; Herrera, J.; Palacio, K.; Pascual, B.; Hur, G.; Jessen, B.; Ogilvie, K.M.; Rejto, P.A. Antisense inhibition of 11betahydroxysteroid dehydrogenase type 1 improves diabetes in a novel cortisone-induced diabetic KK mouse model (2008), Biochem. Biophys. Res. Commun., 365, 740-745.
Organisms: Mus musculus
Inhibitors (-): antisense oligonucleotide (in mice treated with 11beta-hydroxysteroid dehydrogenase type 1-antisense oligonucleotide, plasma blood glucose levels are significantly reduced by up to 54% upon induction of diabetes. Cortisol and other diabetes end products are also reduced, and hepatic 11beta-hydroxysteroid dehydrogenase type 1 mRNA is suppressed by up to 84%)
Application: medicine (inhibition of 11beta-hydroxysteroid dehydrogenase type 1 activity reduces the availability of cortisol to activate the glucocorticoid receptor, down regulates gluconeogenesis and thus reduces plasma glucose levels in cortisone-induced diabetic KK mice. In mice treated with 11beta-hydroxysteroid dehydrogenase type 1-antisense oligonucleotide, plasma blood glucose levels are significantly reduced by up to 54% upon induction of diabetes. Cortisol and other diabetes end products are also reduced, and hepatic 11beta-hydroxysteroid dehydrogenase type 1 mRNA is suppressed by up to 84%)

Flyren, K.; Bergquist, L.O.; Castro, V.M.; Fotsch, C.; Johansson, L.; St Jean, D.J.; Sutin, L.; Williams, M. Piperidine amides as 11beta-hydroxysteroid dehydrogenase type 1 inhibitors (2007), Bioorg. Med. Chem. Lett., 17, 3421-3425.
Organisms: Homo sapiens
Substrates and products: cortisone + NADPH + H+ -> cortisol + NADP+
Inhibitors (-): 1-[1-[(3,4-dimethylphenyl)carbonyl]piperidin-4-yl]-1,3-dihydro-2H-benzimidazol-2-one; 1-[1-[(3-amino-4-methoxyphenyl)carbonyl]piperidin-4-yl]-1,3-dihydro-2H-benzimidazol-2-one; 1-[1-[(3-methoxyphenyl)carbonyl]piperidin-4-yl]-1,3-dihydro-2H-benzimidazol-2-one; 1-[1-[(4-methoxy-3-methylphenyl)carbonyl]piperidin-4-yl]-1,3-dihydro-2H-benzimidazol-2-one; 3-[1-[(4-methoxy-3-methylphenyl)carbonyl]piperidin-4-yl]-1,3-benzothiazol-2(3H)-one; 3-[1-[(4-methoxy-3-methylphenyl)carbonyl]piperidin-4-yl]-1,3-benzoxazol-2(3H)-one; 3-[1-[(4-methoxy-3-methylphenyl)carbonyl]piperidin-4-yl]-1,3-dihydro-2H-indol-2-one; 3-[1-[(4-methoxy-3-methylphenyl)carbonyl]piperidin-4-yl]-1-methyl-1,3-dihydro-2H-benzimidazol-2-one; 3-[1-[(4-methoxy-3-methylphenyl)carbonyl]piperidin-4-yl]-4-methyl-1,3-dihydro-2H-benzimidazol-2-one; 5-fluoro-1-[1-[(4-methoxy-3-methylphenyl)carbonyl]piperidin-4-yl]-1,3-dihydro-2H-benzimidazol-2-one
IC50: 0.0001 mM for 1-[1-[(3,4-dimethylphenyl)carbonyl]piperidin-4-yl]-1,3-dihydro-2H-benzimidazol-2-one (pH and temperature not specified in the publication); 0.00011 mM for 1-[1-[(4-methoxy-3-methylphenyl)carbonyl]piperidin-4-yl]-1,3-dihydro-2H-benzimidazol-2-one (pH and temperature not specified in the publication); 0.00014 mM for 3-[1-[(4-methoxy-3-methylphenyl)carbonyl]piperidin-4-yl]-4-methyl-1,3-dihydro-2H-benzimidazol-2-one (pH and temperature not specified in the publication); 0.00017 mM for 3-[1-[(4-methoxy-3-methylphenyl)carbonyl]piperidin-4-yl]-1,3-benzothiazol-2(3H)-one (pH and temperature not specified in the publication); 0.00018 mM for 1-[1-[(3-amino-4-methoxyphenyl)carbonyl]piperidin-4-yl]-1,3-dihydro-2H-benzimidazol-2-one (pH and temperature not specified in the publication); 0.00018 mM for 3-[1-[(4-methoxy-3-methylphenyl)carbonyl]piperidin-4-yl]-1-methyl-1,3-dihydro-2H-benzimidazol-2-one (pH and temperature not specified in the publication); 0.0002 mM for 5-fluoro-1-[1-[(4-methoxy-3-methylphenyl)carbonyl]piperidin-4-yl]-1,3-dihydro-2H-benzimidazol-2-one (pH and temperature not specified in the publication); 0.00024 mM for 3-[1-[(4-methoxy-3-methylphenyl)carbonyl]piperidin-4-yl]-1,3-dihydro-2H-indol-2-one (pH and temperature not specified in the publication); 0.00027 mM for 3-[1-[(4-methoxy-3-methylphenyl)carbonyl]piperidin-4-yl]-1,3-benzoxazol-2(3H)-one (pH and temperature not specified in the publication); 0.0003 mM for 1-[1-[(3-methoxyphenyl)carbonyl]piperidin-4-yl]-1,3-dihydro-2H-benzimidazol-2-one (pH and temperature not specified in the publication)

Yang, H.; Dou, W.; Lou, J.; Leng, Y.; Shen, J. Discovery of novel inhibitors of 11beta-hydroxysteroid dehydrogenase type 1 by docking and pharmacophore modeling (2008), Bioorg. Med. Chem. Lett., 18, 1340-1345.
Organisms: Homo sapiens, Mus musculus
Protein: type I isoform [Homo sapiens]
Substrates and products: cortisone + NADPH + H+ -> cortisol + NADP+ [Homo sapiens]
Inhibitors (-): 2-(4-methylphenyl)-2-oxoethyl 2-(1,3-dioxo-1,3-dihydro-2H-isoindol-2-yl)-3-phenylpropanoate [Homo sapiens]; 2-bromo-N-[2-([2-oxo-2-[(2-phenylethyl)amino]ethyl]sulfanyl)-2,3-dihydro-1,3-benzothiazol-6-yl]benzamide [Homo sapiens]; 4-[(E)-[(2Z)-2-[(2-chlorophenyl)imino]-4-oxo-1,3-thiazolidin-5-ylidene]methyl]-2-methoxyphenyl benzoate [Homo sapiens]; N-[4-[(2,6-dimethylpyrimidin-4-yl)sulfamoyl]phenyl]-4-[oxo(phenyl)acetyl]benzamide [Homo sapiens]; [3-(5H-chromeno[4,3-b]pyridin-3-yl)-5-methyl-1-benzofuran-2-yl](phenyl)methanone [Homo sapiens]
IC50: 0.00026 mM for 2-(4-methylphenyl)-2-oxoethyl 2-(1,3-dioxo-1,3-dihydro-2H-isoindol-2-yl)-3-phenylpropanoate (pH and temperature not specified in the publication) [Homo sapiens]; 0.00069 mM for N-[4-[(2,6-dimethylpyrimidin-4-yl)sulfamoyl]phenyl]-4-[oxo(phenyl)acetyl]benzamide (pH and temperature not specified in the publication) [Homo sapiens]; 0.00077 mM for [3-(5H-chromeno[4,3-b]pyridin-3-yl)-5-methyl-1-benzofuran-2-yl](phenyl)methanone (pH and temperature not specified in the publication) [Homo sapiens]; 0.00185 mM for [3-(5H-chromeno[4,3-b]pyridin-3-yl)-5-methyl-1-benzofuran-2-yl](phenyl)methanone (pH and temperature not specified in the publication) [Homo sapiens]; 0.00195 mM for 4-[(E)-[(2Z)-2-[(2-chlorophenyl)imino]-4-oxo-1,3-thiazolidin-5-ylidene]methyl]-2-methoxyphenyl benzoate (pH and temperature not specified in the publication) [Homo sapiens]; 0.00357 mM for 2-bromo-N-[2-([2-oxo-2-[(2-phenylethyl)amino]ethyl]sulfanyl)-2,3-dihydro-1,3-benzothiazol-6-yl]benzamide (pH and temperature not specified in the publication) [Homo sapiens]
Localisation: microsome [Mus musculus, Homo sapiens]

Aster, S.D.; Graham, D.W.; Kharbanda, D.; Patel, G.; Ponpipom, M.; Santorelli, G.M.; Szymonifka, M.J.; Mundt, S.S.; Shah, K.; Springer, M.S.; Thieringer, R.; Hermanowski-Vosatka, A.; Wright, S.D.; Xiao, J.; Zokian, H.; Balkovec, J.M. Bis-aryl triazoles as selective inhibitors of 11beta-hydroxysteroid dehydrogenase type 1 (2008), Bioorg. Med. Chem. Lett., 18, 2799-2804.
Organisms: Homo sapiens, Mus musculus
Substrates and products: 1,2-dehydrocortisone + NADPH -> 1,2-dehydrocortisol + NADP+ [Mus musculus, Homo sapiens]; cortisol + NADP+ => cortisone + NADPH (the reaction is catalysed by 11beta-HSD2) [Mus musculus, Homo sapiens]; cortisone + NADPH + H+ -> cortisol + NADP+ [Homo sapiens]; cortisone + NADPH + H+ => cortisol + NADP+ (the reaction is catalysed by 11beta-HSD1) [Mus musculus, Homo sapiens]
Cofactors: NADP+ [Mus musculus, Homo sapiens]; NADPH [Mus musculus, Homo sapiens]
Inhibitors (-): 1-methyl-4-(4-methyl-5-phenyl-4H-1,2,4-triazol-3-yl)-1H-indole [Homo sapiens, Mus musculus]; 1-methyl-4-[4-methyl-5-[2-(trifluoromethyl)phenyl]-4H-1,2,4-triazol-3-yl]-1H-indole [Homo sapiens, Mus musculus]; 1-methyl-5-(4-methyl-5-phenyl-4H-1,2,4-triazol-3-yl)-1H-indole [Homo sapiens, Mus musculus]; 3,5-bis(2,4-dichlorophenyl)-4-methyl-4H-1,2,4-triazole [Homo sapiens, Mus musculus]; 3,5-bis(2-chlorophenyl)-4-methyl-4H-1,2,4-triazole [Homo sapiens, Mus musculus]; 3-(1-fluoronaphthalen-2-yl)-4-methyl-5-[2-(trifluoromethyl)phenyl]-4H-1,2,4-triazole [Homo sapiens, Mus musculus]; 3-(1-methoxy-2-naphthyl)-4-methyl-5-[2-(trifluoromethyl)phenyl]-4H-1,2,4-triazole [Homo sapiens]; 3-(1-methoxynaphthalen-2-yl)-4-methyl-5-[2-(trifluoromethyl)phenyl]-4H-1,2,4-triazole [Homo sapiens, Mus musculus]; 3-(2,3-difluorophenyl)-4-methyl-5-[2-(trifluoromethyl)phenyl]-4H-1,2,4-triazole [Homo sapiens, Mus musculus]; 3-(2,4-dichlorophenyl)-4-methyl-5-(2-nitrophenyl)-4H-1,2,4-triazole [Homo sapiens, Mus musculus]; 3-(2,4-dichlorophenyl)-4-methyl-5-phenyl-4H-1,2,4-triazole [Homo sapiens, Mus musculus]; 3-(2,4-dichlorophenyl)-4-methyl-5-[2-(trifluoromethyl)phenyl]-4H-1,2,4-triazole [Homo sapiens]; 3-(2,4-dichlorophenyl)-5-(2-fluorophenyl)-4-methyl-4H-1,2,4-triazole [Homo sapiens, Mus musculus]; 3-(2-bromophenyl)-4-methyl-5-[2-(trifluoromethyl)phenyl]-4H-1,2,4-triazole [Homo sapiens]; 3-(2-bromophenyl)-5-(2-chlorophenyl)-4-methyl-4H-1,2,4-triazole [Homo sapiens, Mus musculus]; 3-(2-bromophenyl)-5-[4-chloro-2-(trifluoromethyl)phenyl]-4-methyl-4H-1,2,4-triazole [Homo sapiens, Mus musculus]; 3-(2-chloro-4-fluorophenyl)-4-methyl-5-[2-(trifluoromethyl)phenyl]-4H-1,2,4-triazole [Homo sapiens, Mus musculus]; 3-(2-chloro-4-fluorophenyl)-5-(2-chlorophenyl)-4-methyl-4H-1,2,4-triazole [Homo sapiens, Mus musculus]; 3-(2-chlorophenyl)-4-methyl-5-(4-pentylphenyl)-4H-1,2,4-triazole [Homo sapiens, Mus musculus]; 3-(2-chlorophenyl)-4-methyl-5-phenyl-4H-1,2,4-triazole [Homo sapiens, Mus musculus]; 3-(2-chlorophenyl)-4-methyl-5-[2-(trifluoromethyl)phenyl]-4H-1,2,4-triazole [Homo sapiens, Mus musculus]; 3-(2-chlorophenyl)-5-(3,4-dichlorophenyl)-4-methyl-4H-1,2,4-triazole [Homo sapiens, Mus musculus]; 3-(2-chlorophenyl)-5-[2-fluoro-4-(trifluoromethyl)phenyl]-4-methyl-4H-1,2,4-triazole [Homo sapiens, Mus musculus]; 3-(3,5-dichlorophenyl)-4-methyl-5-[2-(trifluoromethyl)phenyl]-4H-1,2,4-triazole [Homo sapiens, Mus musculus]; 3-(3-chloronaphthalen-2-yl)-4-methyl-5-[2-(trifluoromethyl)phenyl]-4H-1,2,4-triazole [Homo sapiens, Mus musculus]; 3-(4-butyl-2-methylphenyl)-4-methyl-5-[2-(trifluoromethyl)phenyl]-4H-1,2,4-triazole [Homo sapiens, Mus musculus]; 3-(4-butylphenyl)-4-methyl-5-phenyl-4H-1,2,4-triazole [Homo sapiens, Mus musculus]; 3-(4-chloro-1-methoxynaphthalen-2-yl)-4-methyl-5-[2-(trifluoromethyl)phenyl]-4H-1,2,4-triazole [Homo sapiens, Mus musculus]; 3-(4-chloro-2-fluorophenyl)-4-methyl-5-[2-(trifluoromethyl)phenyl]-4H-1,2,4-triazole [Homo sapiens, Mus musculus]; 3-(4-chloro-3-methoxynaphthalen-2-yl)-4-methyl-5-[2-(trifluoromethyl)phenyl]-4H-1,2,4-triazole [Homo sapiens, Mus musculus]; 3-(4-chlorophenyl)-5-(2,4-dichlorophenyl)-4-methyl-4H-1,2,4-triazole [Homo sapiens, Mus musculus]; 3-(7-chloro-1-methoxy-2-naphthyl)-4-methyl-5-[2-(methylsulfonyl)phenyl]-4H-1,2,4-triazole [Homo sapiens]; 3-(7-chloro-1-methoxy-2-naphthyl)-4-methyl-5-[2-(trifluoromethyl)phenyl]-4H-1,2,4-triazole [Homo sapiens]; 3-(7-chloro-1-methoxynaphthalen-2-yl)-4-methyl-5-[2-(trifluoromethyl)phenyl]-4H-1,2,4-triazole [Homo sapiens, Mus musculus]; 3-[2,3-bis(trifluoromethyl)phenyl]-4-methyl-5-[2-(trifluoromethyl)phenyl]-4H-1,2,4-triazole [Homo sapiens, Mus musculus]; 3-[2-chloro-4-[3-(ethylsulfonyl)propyl]phenyl]-4-methyl-5-[2-(trifluoromethyl)phenyl]-4H-1,2,4-triazole [Homo sapiens, Mus musculus]; 3-[4-chloro-2-(trifluoromethyl)phenyl]-4-methyl-5-[2-(trifluoromethyl)phenyl]-4H-1,2,4-triazole [Homo sapiens, Mus musculus]; 3-[4-chloro-2-(trifluoromethyl)phenyl]-5-(2,4-dichlorophenyl)-4-methyl-4H-1,2,4-triazole [Homo sapiens, Mus musculus]
Inhibitors (-): 3-[4-[2-(ethylsulfonyl)ethyl]-2-methylphenyl]-4-methyl-5-[2-(trifluoromethyl)phenyl]-4H-1,2,4-triazole [Homo sapiens, Mus musculus]; 3-[4-[3-(ethylsulfonyl)propyl]-2-methylphenyl]-4-methyl-5-[2-(trifluoromethyl)phenyl]-4H-1,2,4-triazole [Homo sapiens, Mus musculus]; 4-methyl-3,5-bis[2-(trifluoromethyl)phenyl]-4H-1,2,4-triazole [Homo sapiens]; 4-methyl-3-(2-methylnaphthalen-1-yl)-5-[2-(trifluoromethyl)phenyl]-4H-1,2,4-triazole [Homo sapiens, Mus musculus]; 4-methyl-3-(4-pentylphenyl)-5-phenyl-4H-1,2,4-triazole [Homo sapiens, Mus musculus]; 4-methyl-3-(4-pentylphenyl)-5-[2-(trifluoromethyl)phenyl]-4H-1,2,4-triazole [Homo sapiens, Mus musculus]; 4-methyl-3-(7-methylnaphthalen-2-yl)-5-[2-(trifluoromethyl)phenyl]-4H-1,2,4-triazole [Homo sapiens, Mus musculus]; 4-methyl-3-naphthalen-2-yl-5-[2-(trifluoromethyl)phenyl]-4H-1,2,4-triazole [Homo sapiens, Mus musculus]; 4-methyl-3-phenyl-5-[2-(trifluoromethyl)phenyl]-4H-1,2,4-triazole [Homo sapiens, Mus musculus]; 4-methyl-3-[2-(trifluoromethoxy)phenyl]-5-[2-(trifluoromethyl)phenyl]-4H-1,2,4-triazole (potent and selective inhibitor of 11beta-HSD1) [Homo sapiens, Mus musculus]; 4-[4-methyl-5-(1-methyl-1H-indol-4-yl)-4H-1,2,4-triazol-3-yl]phenol [Homo sapiens, Mus musculus]; 4-[5-(2-chlorophenyl)-4-methyl-4H-1,2,4-triazol-3-yl]-1-methyl-1H-indole [Homo sapiens, Mus musculus]; 7-chloro-2-[4-methyl-5-[2-(trifluoromethyl)phenyl]-4H-1,2,4-triazol-3-yl]naphthalen-1-ol [Homo sapiens, Mus musculus]; methyl 2-[5-(2-chlorophenyl)-4-methyl-4H-1,2,4-triazol-3-yl]benzenesulfinate [Homo sapiens, Mus musculus]; methyl 2-[5-(7-chloro-1-methoxynaphthalen-2-yl)-4-methyl-4H-1,2,4-triazol-3-yl]benzenesulfinate [Homo sapiens, Mus musculus]; methyl 4-[5-(2-chlorophenyl)-4-methyl-4H-1,2,4-triazol-3-yl]benzenesulfinate [Homo sapiens, Mus musculus]; N-methyl-2-[4-methyl-5-[2-(trifluoromethyl)phenyl]-4H-1,2,4-triazol-3-yl]naphthalen-1-amine [Homo sapiens, Mus musculus]